ZNF707 (zinc finger protein 707)
Signalling relations curated in SPIKE. Organism: Homo sapiens.

Interacts with: MDFI (Y2H) [PMID 16189514, 17145710]